MNXR118379: reaction in the MetaNetX namespace

Reaction: acetyl-CoA (MNXM1104266) + a sophorosyloxyfatty acid  O(6'')-acetate (MNXM114352) = a sophorosyloxyfatty acid 6',6''-diacetate (MNXM114483) + CoA (MNXM727276)
Not balanced or not checked.
Compounds:
- acetyl-CoA (MNXM1104266; chebi:57288), C23H34N7O17P3S, charge -4, SMILES CC(=O)SCCNC(=O)CCNC(=O)[C@H](O)C(C)(C)COP(=O)([O-])OP(=O)([O-])OC[C@H]1O[C@@H](N2C=NC3=C2N=CN=C3N)[C@H](O)[C@@H]1OP(=O)([O-])[O-]
- a sophorosyloxyfatty acid  O(6'')-acetate (MNXM114352; metacycM:Sophorosyloxy-FAs-O-6-Acet)
- a sophorosyloxyfatty acid 6',6''-diacetate (MNXM114483; metacycM:Sophorosyloxy-FAs-O-6-Diacet)
- CoA (MNXM727276; chebi:57287), C21H32N7O16P3S, charge -4, SMILES CC(C)(COP(=O)([O-])OP(=O)([O-])OC[C@H]1O[C@@H](N2C=NC3=C2N=CN=C3N)[C@H](O)[C@@H]1OP(=O)([O-])[O-])[C@@H](O)C(=O)NCCC(=O)NCCS
EC numbers: 2.3.1

The same reaction in each source database:
- MetaCyc RXN-13888: a sophorosyloxyfatty acid  O(6'')-acetate + acetyl-CoA => a sophorosyloxyfatty acid 6',6''-diacetate + coenzyme A
